L-lysine biosynthesis via AAA pathway in Gibberella zeae (strain ATCC MYA-4620 / CBS 123657 / FGSC 9075 / NRRL 31084 / PH-1) (Wheat head blight fungus) (Fusarium graminearum)

Class: Amino-acid biosynthesis

Sub-pathway: L-alpha-aminoadipate from 2-oxoglutarate
Step 3 of 5: Homoaconitase, mitochondrial, gene LYS4, UniProt Q4HVQ9, EC 4.2.1.36
  (2R,3S)-homoisocitrate = cis-homoaconitate + H2O [RHEA:15485]
  Cofactors: [4Fe-4S] cluster
  Location: Mitochondrion
  Function: Catalyzes the reversible hydration of cis-homoaconitate to (2R,3S)-homoisocitrate, a step in the alpha-aminoadipate pathway for lysine biosynthesis.
